MNXR200442: reaction in the MetaNetX namespace

Reaction: CMP (MNXM1103302) + (4S,5R,6R)-5-Acetamido-4-hydroxy-6-[(1R,2R)-1,2,3-trihydroxypropyl]-2-[[(2R,3R,4S,5R,6S)-3,4,5-trihydroxy-6-[(2R,3S,4R,5R)-4,5,6-trihydroxy-2-(hydroxymethyl)oxan-3-yl]oxyoxan-2-yl]methoxy]oxane-2-carboxylic acid (MNXM1115617) = CMP-N-acetyl-beta-neuraminate (MNXM1103953) + lactose (MNXM1104432)
Mass and charge balanced.
EC numbers: 2.4.1

The same reaction in each source database:
- MetaCyc RXN-23978: CMP-N-acetyl-beta-neuraminate + lactose => 6'-sialyllactose + CMP + H+
